EC 5.3.99.12: lachrymatory-factor synthase (BRENDA)
MetaCyc pathways: (Z)-butanethial-S-oxide biosynthesis; propanethial S-oxide biosynthesis

Arakawa, T.; Sato, Y.; Yamada, M.; Takabe, J.; Moriwaki, Y.; Masamura, N.; Kato, M.; Aoyagi, M.; Kamoi, T.; Terada, T.; Shimizu, K.; Tsuge, N.; Imai, S.; Fushinobu, S. Dissecting the stereocontrolled conversion of short-lived sulfenic acid by lachrymatory factor synthase (2020), ACS Catal., 10, 9-19 .
Organisms: Allium cepa
Natural substrates and products: (E)-prop-1-en-1-SO-peroxol => (Z)-propanethial oxide
Inhibitors (-): 1,2-propanediol; crotyl alcohol; not inhibited by glycerol
Variants: C107A (the mutant exhibits 89.9% of wild type activity); E112Q (the mutant exhibits 104% of wild type activity); E88A (the mutant exhibits 0.585% of wild type activity); E88D (the mutant exhibits 0.571% of wild type activity); E88Q (the mutant exhibits 0.53% of wild type activity); F104A (the mutant exhibits 2.18% of wild type activity); F104Y (the mutant exhibits 21% of wild type activity); F84A (the mutant exhibits 1.32% of wild type activity); L47A (the mutant exhibits 52.8% of wild type activity); L54A (the mutant exhibits 108% of wild type activity); M118A (the mutant exhibits 85.5% of wild type activity); M143A (the mutant exhibits 130% of wild type activity); M51A (the mutant exhibits 102% of wild type activity); R71A/E88A (the mutant exhibits 0.303% of wild type activity); R71K (the mutant exhibits 55.8% of wild type activity); R71L (the mutant exhibits 0.453% of wild type activity); T109A (the mutant exhibits 110% of wild type activity); V73A (the mutant exhibits 91.3% of wild type activity); W133A (the mutant exhibits 3.86% of wild type activity); W155A (the mutant exhibits 1.51% of wild type activity); Y102A (the mutant exhibits 0.133% of wild type activity); Y102F (the mutant exhibits 11.5% of wild type activity); Y114A (the mutant exhibits 2.78% of wild type activity); Y114F (the mutant exhibits 1.52% of wild type activity)
Names used: lachrymatory factor synthase; LFS

Silvaroli, J.A.; Pleshinger, M.J.; Banerjee, S.; Kiser, P.D.; Golczak, M. Enzyme that makes you cry-crystal structure of lachrymatory factor synthase from Allium cepa (2017), ACS Chem. Biol., 12, 2296-2304 .
Organisms: Allium cepa
Protein: LFS (P59082)
Natural substrates and products: (E)-prop-1-en-1-SO-peroxol -> (Z)-propanethial S-oxide
Inhibitors (-): crotyl alcohol (i.e. (2E)-but-2-en-1-ol)
Variants: R71L/E88Q (the mutations completely abolish the enzymatic reaction)
Crystal structure: apo-form and in complex with crotyl alcohol, sitting drop vapor diffusion method, using 0.1 M sodium acetate at pH 4.5 containing PEG 3350 at concentrations between 25% and 32% (w/v)
Cloning: expressed in Escherichia coli BL21(DE3) cells
Purification: glutathione-Sepharose resin column chromatography, Superdex 200 gel filtration, and HiTrap Q ion exchange column chromatography
Names used: lachrymatory factor synthase; LFS

Masamura, N.; McCallum, J.; Kenel, F.; Pither-Joyce, M.; Khrustaleva, L.; Suzuki, G.; Mukai, Y.; Yamauchi, N.; Shigyo, M. Genome organization of gene encoding lachrymatory factor synthase in Allium cepa (2012), Acta Hortic., 969, 73-80 .
Organisms: Allium cepa
Natural substrates and products: (E)-prop-1-en-1-SO-peroxol -> (Z)-propanethial S-oxide
Application: agriculture (the enzyme is an important target gene in onion breeding for both flavor intensity and healthfulness)
Names used: lachrymatory factor synthase; LFS

Masamura, N.; Ohashi, W.; Tsuge, N.; Imai, S.; Ishii-Nakamura, A.; Hirota, H.; Nagata, T.; Kumagai, H. Identification of amino acid residues essential for onion lachrymatory factor synthase activity (2012), Biosci. Biotechnol. Biochem., 76, 447-453 .
Organisms: Allium cepa
Protein: LFS (P59082)
Natural substrates and products: 1-propenylsulfenic acid -> propanethial S-oxide
Variants: C69S/R71L/K74L (inactive); E88Q (inactive); E88Q/D94N (inactive); R71L (inactive); T109A/E112Q/Y114F (the mutant shows very low activity compared to the wild type enzyme)
Cloning: expressed in Escherichia coli BL-21-Gold cells
Names used: lachrymatory factor synthase; LFS

Kubec, R.; Cody, R.; Dane, A.; Musah, R.; Schraml, J.; Vattekkatte, A.; Block, E. Applications of direct analysis in real time-mass spectrometry (DART-MS) in Allium chemistry. (Z)-butanethial S-oxide and 1-butenyl thiosulfinates and their S-(E)-1-butenylcysteine S-oxide precursor from Allium siculum (2010), J. Agric. Food Chem., 58, 1121-1128 .
Organisms: Allium siculum
Natural substrates and products: (E)-but-1-en-1-SO-peroxol -> (Z)-butanethial S-oxide
Names used: lachrymatory factor synthase; LF synthase; LFS

Aoyagi, M.; Kamoi, T.; Kato, M.; Sasako, H.; Tsuge, N.; Imai, S. Structure and bioactivity of thiosulfinates resulting from suppression of lachrymatory factor synthase in onion (2011), J. Agric. Food Chem., 59, 10893-10900 .
Organisms: Allium cepa
Natural substrates and products: 1-propenesulfenic acid -> propanethial S-oxide
Source tissue: bulb
Cloning: expressed in Escherichia coli
Purification: glutathione-Sepharose column chromatography
Names used: lachrymatory factor synthase; LFS

Imai, S. Discovery of lachrymatory factor synthase (LFS) in Allium cepa (onion), and its related research (2015), Jpn. J. Food Eng., 16, 181-184 .
Organisms: Allium cepa
Natural substrates and products: 1-propenylsulfenic acid -> propanethial S-oxide
Names used: lachrymatory factor synthase; LFS

He, Q.; Kubec, R.; Jadhav, A.P.; Musah, R.A. First insights into the mode of action of a lachrymatory factor synthase - implications for the mechanism of lachrymator formation in Petiveria alliacea, Allium cepa and Nectaroscordum species (2011), Phytochemistry, 72, 1939-1946 .
Organisms: Allium cepa, Petiveria alliacea
Natural substrates and products: 1-propenesulfenic acid -> (Z)-propanethial S-oxide [Allium cepa]; phenylmethanesulfenic acid -> (Z)-phenylmethanethial S-oxide [Petiveria alliacea]
Substrates and products: (2,6-dimethylphenyl)methane-SO-thioperoxol -> (E)-[(2,6-dimethylphenyl)methylidene]sulfaniumolate [Petiveria alliacea]; 1-phenylethane-SO-thioperoxol -> (Z)-(1-phenylethylidene)sulfaniumolate [Petiveria alliacea]; 2-phenylethane-SO-thioperoxol -> (E)-(2-phenylethylidene)sulfaniumolate [Petiveria alliacea]; ethane-SO-thioperoxol -> (Z)-ethylidenesulfaniumolate [Petiveria alliacea]; prop-2-ene-1-SO-thioperoxol -> (Z)-(prop-2-en-1-ylidene)sulfaniumolate [Petiveria alliacea]
Names used: lachrymatory factor synthase [Allium cepa, Petiveria alliacea]; LFS [Allium cepa, Petiveria alliacea]; sulfenic acid isomerase [Allium cepa]

Eady, C.C.; Kamoi, T.; Kato, M.; Porter, N.G.; Davis, S.; Shaw, M.; Kamoi, A.; Imai, S. Silencing onion lachrymatory factor synthase causes a significant change in the sulfur secondary metabolite profile (2008), Plant Physiol., 147, 2096-2106 .
Organisms: Allium cepa
Protein: cultivars Enterprise, Pukekohe LongKeeper and Sensient Dehydrated Flavors
Natural substrates and products: 1-propenylsulfenic acid -> propanethial S-oxide
Source tissue: bulb; leaf
Names used: lachrymatory factor synthase; LFS

Musah, R.A.; He, Q.; Kubec, R. Discovery and characterization of a novel lachrymatory factor synthase in Petiveria alliacea and its influence on alliinase-mediated formation of biologically active organosulfur compounds (2009), Plant Physiol., 151, 1294-1303 .
Organisms: Petiveria alliacea
Natural substrates and products: phenylmethanesulfenic acid -> (Z)-phenylmethanethial S-oxide (the enzyme catalyzes the formation of a sulfine lachrymator, (Z)-phenylmethanethial S-oxide, only in the presence of Petiveria alliacea alliinase and its natural substrate, S-benzyl-L-cysteine sulfoxide (petiveriin))
Specific activity: 0.012 µmol/min/mg (after 2.2fold purification, at pH 8.0 and 25°C)
Source tissue: root
Post-translational modification: glycoprotein (the two alpha-subunits are glycosylated and connected by a disulfide bridge)
Subunits: heterotetramer (2 * 688000 + 1 * 22500 + 1 * 11900, calculated from amino acid sequence)
Molecular weight: 217700 Da (gel filtration)
pI: 5.2 (isoelectric focusing)
Purification: ammonium sulfate precipitation, DEAE column chromatography, hydroxyapatite column chromatography, and Bio-Sil SEC-250 gel filtration
Names used: lachrymatory factor synthase; LFS